# VHL
Type: protein
Organism: Homo sapiens
Identifier: P40337
Protein name: von Hippel-Lindau disease tumor suppressor

Curated causal relations that act on it:
- CDK1 (Cyclin-dependent kinase 1) up-regulates the activity of VHL by phosphorylation at Ser80 (QVIFCNRsPRVVLPV).
  Evidence (PMID 36813923; Homo sapiens): Mechanistically, CDK1 directly phosphorylates pVHL at Ser80, which primes the recognition of pVHL by PIN1. PIN1 and CDK1 cooperatively modulate the protein turnover of pVHL, thereby conferring tumor growth, chemotherapeutic resistance and metastasis both in vitro and in vivo.
- CHEK2 (Serine/threonine-protein kinase Chk2) up-regulates VHL by phosphorylation at Ser111 (GTGRRIHsYRGHLWL).
  Evidence (PMID 22071692; Homo sapiens, kidney cancer cell): We demonstrated that checkpoint kinase-2 (chk2) binds to the beta-domain of pvhl and phosphorylates ser 111 on dna damage. Notably, this modification enhances pvhl-mediated transactivation of p53 by recruiting p300 and tip60 to the chromatin of p53 target gene
- AURKA (Aurora kinase A) destabilizes VHL by phosphorylation.
  Evidence (PMID 28114281; Homo sapiens): Conversely, AURKA can phosphorylate VHL at serine 72, a priming phosphorylation for GSK3beta, which regulates VHL 's role in microtubule stability.
- CDK1 (Cyclin-dependent kinase 1) destabilizes VHL by phosphorylation at Ser80 (QVIFCNRsPRVVLPV).
  Evidence (PMID 36813923; Homo sapiens, MDA-MB-231 cell): Mechanistically, CDK1 directly phosphorylates pVHL at Ser80, which primes the recognition of pVHL by PIN1. PIN1 then binds to phosphorylated pVHL and facilitates the recruitment of the E3 ligase WSB1, therefore targeting pVHL for ubiquitination and degradation.
- NEK1 (Serine/threonine-protein kinase Nek1) destabilizes VHL by phosphorylation at Ser168 (RCLQVVRsLVKPENY).
  Evidence (PMID 23255108; Homo sapiens, HEK-293 cell): Nek1 phosphorylates Von Hippel-Lindau tumor suppressor to promote its proteasomal degradation and ciliary destabilization. Mutation of pVHL at S-168 increases protein stability.
- SRC (Proto-oncogene tyrosine-protein kinase Src) destabilizes VHL by phosphorylation at Tyr185 (LDIVRSLyEDLEDHP).
  Evidence (PMID 21212839; Homo sapiens): We have found that elevated Src can trigger a drastic reduction in VHL stability even under normoxic conditions, through phosphorylation of VHL tyrosine residue 185, leading to ubiquitination and proteasome mediated degradation of VHL.